# Protein GAL3 (GAL3, YDR009W, UniProt P13045)

Organism: Saccharomyces cerevisiae S288C
General function: positive regulation of transcription from RNA polymerase II promoter by galactose
Specific function: The GAL3 regulatory function is required for rapid induction of the galactose system. At normal induction, galactose in the presence of the GAL3 protein may lead to the induction of the GAL genes, including GAL1. Then the galactokinase protein (GAL1) in the presence of galactose may reinforce the induction leading to a higher expression level. Upon depletion of galactose, the inducing activity of the galactokinase protein may decrease, after which transcription of the GAL genes, including GAL1, may decrease.

## Gene Ontology
Function: nucleus; cytoplasm; galactokinase activity; galactose metabolic process; maintenance of protein location; positive regulation of transcription from RNA polymerase II promoter by galactose; ATP binding